Regulon: SAM-Chlorobi regulon
Species: Pelodictyon luteolum DSM 273
Database: RegPrecise 3
Biological process: Methionine metabolism
Regulator family: RF01724
Regulog: SAM-Chlorobi - Chlorobiales
Regulator type: RNA regulatory element
Size: 2 genes in 1 operons
Method: comparative genomics reconstruction; positions are relative to the first gene's start codon

Regulated operons:
- metK-achY. Element: AAGGCATCCCCATTA... at -188 (score 77.8). Genes: metK (Plut_0672): S-adenosylmethionine synthetase (EC 2.5.1.6); achY (Plut_0671): Adenosylhomocysteinase (EC 3.3.1.1).
